Organism: Homo sapiens
Source: UniProt location, location

Members (33):
- APPL1, APPL2, CD82, CTSS, ELANE, FMNL1, LRRK2, MTOR, PLA2G5, PLD4, RAB11A, RAB14, RAB20, RAB22A, RAB23, RAB31, RAB32, RAB34, RAB38, RAB43, RAB7B, RAB8A, RAB8B, RAB9A, RAB9B, SCIMP, SNX3, SRGAP2, SYT11, TLR7, TLR9, TRIM14, UNC93B1

Category: Phagosome